Thrombin Induces Macrophage Migration Inhibitory Factor Release and Upregulation in Urothelium: A Possible Contribution to Bladder Inflammation
Thrombin Induces Macrophage Migration Inhibitory Factor Release and Upregulation in Urothelium: A Possible Contribution to Bladder Inflammation. Pedro L. Vera, et al. PLoS One. 2010;5(12):e15904. PMC3013117, F4

Evidence suggests that substance P elicits MIF release in a process that is dependent on bladder afferent and post-ganglionic activation of muscarinic and adrenergic bladder receptors. Since this release appears is initiated by substance P, it is referred to as “neurogenic” MIF release , , . In addition, findings from the present experiments show that activation of PAR1 receptors in deep layers of the urothelium can also elicit MIF release. Since this effect occurs in vitro (UROtsa) cells, this pathway appears to be independent of nerve-activation. However, nerve-activation may still contribute, since intravesical lidocaine (to stop all bladder nerve activity) reduced such release in vivo. This alternate pathway for MIF release may be activated by thrombin generated locally as part of the inflammation process or may be activated by proteases found in the urine. Activation of either or both pathways results in MIF release from urothelial cells, MIF binding to cell-surface CD74 in urothelial cells and activating extracellular regulated kinase (ERK) signaling and a pro-inflammatory cytokine cascade. Thus, by standing upstream of such a pro-inflammatory cytokine cascade, MIF maintains or augments bladder inflammation.

Possible Mus musculus genes, matched automatically to the figure's text: Mif, Cd74, Par1
